Curated chemical-gene interactions, Comparative Toxicogenomics Database
Organism: Macaca fascicularis

Effects on cell and tissue processes:
- the compound results in decreased erythrocyte differentiation, in Erythrocytes (PMID 6436955)
- the compound results in increased necrotic cell death, in Hepatocytes (PMID 6436955)

Compound: Chlorodiphenyl (54% Chlorine) (MeSH D020111)
